B4GALT1 (HGNC:924)
Organism: Homo sapiens
Type: Gene Ontology causal activity model

Activities:
1. beta-N-acetylglucosaminylglycopeptide beta-1,4-galactosyltransferase activity, enabled by B4GALT1 [direct assay: PMID 27872474]

Gene products: B4GALT1